nuclear division defective protein 1
KEGG ortholog K24663
Symbol: NDD1

Functional classification
- KEGG Orthology (KO) > Brite Hierarchies > Protein families: genetic information processing > DNA repair and recombination proteins
- DNA repair and recombination proteins > Eukaryotic type > Check point factors > Other check point factors

Genes in model organisms
- Saccharomyces cerevisiae (budding yeast): NDD1

References
- Loy CJ et al. NDD1, a high-dosage suppressor of cdc28-1N, is essential for expression of a subset of late-S-phase-specific genes in Saccharomyces cerevisiae. Mol Cell Biol 19:3312-27 (1999) doi:10.1128/mcb.19.5.3312
